Pathway figure: Glucose Metabolism and Acetate Switch in Archaea: the Enzymes in Haloferax volcanii
Paper: Glucose Metabolism and Acetate Switch in Archaea: the Enzymes in Haloferax volcanii. Tom Kuprat, et al. J Bacteriol. 2021 Apr;203(8):e00690-20. PMC8088504, F12
Candidate Homo sapiens genes, from OCR of the figure and alias matching: POR

Caption: Glucose degradation and acetate switch in H. volcanii. Enzymes shown to be functionally involved in glucose degradation via the semiphosphorylative Entner-Doudoroff pathway, anaplerosis, acetyl-CoA formation from pyruvate, and in acetate formation and consumption are highlighted by gray background. Enzymes that were characterized in previous studies are indicated by a frame (, , ). Locus tags are given in parentheses. KDG, 2-keto-3-deoxygluconate; KDPG, 2-keto-3-deoxy-6-phosphogluconate; GAP, glyceraldehyde-3-phosphate; 1,3BPG, 1,3-bisphosphoglycerate; 3PG, 3-phosphoglycerate; 2PG, 2-phosphoglycerate; PEP, phosphoenolpyruvate; GDH, glucose dehydrogenase (HVO_1083); GAD, gluconate dehydratase (HVO_1488); KDGK, KDG kinase (HVO_0549); KDPGA, KDPG aldolase (HVO_0950); GAPDH, GAP dehydrogenase (HVO_0481); PGK, phosphoglycerate kinase (HVO_0480); iPGM, cofactor-independent phosphoglycerate mutase (HVO_2516); ENO, enolase (HVO_2774); PK, pyruvate kinase (HVO_0806); POR, pyruvate-ferredoxin oxidoreductase (HVO_1305 and HVO_1304); ACS, AMP-forming acetyl-CoA synthetase (ACS1, HVO_0894; ACS2, HVO_0896; ACS7, HVO_A0156; ACS9, HVO_A0551); ACD, ADP-forming acetyl-CoA synthetase (HVO_1000); PPC, PEP carboxylase (HVO_2621); TCA, tricarboxylic acid cycle.
